Organism: Thermosipho africanus TCF52B
Source: RegPrecise 3
Regulator type: Transcription factor
Regulation mode: repressor
Size: 5 genes in 3 operons
Method: comparative genomics reconstruction; positions are relative to the first gene's start codon

Regulated operons:
Operon ftr
  Sites: ATTGAAAATGATAATCATT at -46 (score 4.8); AATGATAATCATTCTCAAT at -40 (score 5.6)
  ftr (THA_366): iron permease, FTR1 family
Operon feoA-feoB
  Site: GTTGAGAATTATTTTCAAT at -36 (score 6.2)
  feoA (THA_39): ferrous iron transport protein A
  feoB (THA_38): ferrous iron transport protein B
Operon korA-korB
  Site: TTTGAGAATTATTATCAAT at -59 (score 6.1)
  korA (THA_1977): 2-ketoglutarate oxidoreductase alpha chain
  korB (THA_1978): 2-ketoglutarate oxidoreductase beta chain

Regulon: Fur regulon
Biological process: Iron homeostasis
Effector: Iron ion, (Fe2+)
Regulator family: FUR
Regulator locus tag: frameshift
Regulog: Fur - Thermotogales
